C1b-C1x:O2b+*-*+C1z:C2b-C1y; C2b-C1y:*-C1z:C1b+C2c-C1x+C1z; C2b-C1y:*-C1z:C1b+C2c-C1x+C1z; C2b-C1z:*+*-C1x+C1y:C1b+C2c-C1x+C1y; C2c-C1y:*-*:C1a+C1b+C2b-C1a+C1x+C1z; C2c-C1z:*-C1y:C1a+C1a+C2b-C1a+C1a+C1y; C2c-C1z:*-O1a:C1a+C1b+C2b-C1a+C1x+C1y
KEGG reaction class RC02443 (atom-type changes at the reaction centre, the different atoms and the matched atoms)

Substrate-product pairs
- trans,trans-Farnesyl diphosphate / 8-epi-Cedrol

Reactions
- trans,trans-Farnesyl diphosphate + H2O <=> 8-epi-Cedrol + Diphosphate (R09140)
